Regulator: SLC9A6
Type: protein
Organism: Homo sapiens
Identifier: Q92581
Protein name: Sodium/hydrogen exchanger 6

Targets:
- SLC9A6 up-regulates the quantity of sodium(1+) (chemical) by relocalization. PMID 31507243
- SLC9A6 down-regulates the quantity of hydron (chemical) by relocalization. PMID 31507243